Pathway figure: Mechanisms by which endocrine disrupting chemicals (EDC) can disrupt membrane estrogen receptor signaling
Paper: Endocrine Disruption Through Membrane Estrogen Receptors and Novel Pathways Leading to Rapid Toxicological and Epigenetic Effects. Cheryl S. Rosenfeld, et al. J Steroid Biochem Mol Biol. ;187:106-117. PMC6370520, Fig. 3
Candidate Homo sapiens genes, from OCR of the figure and alias matching: ATF2, CREB5, CREB3, CREB3L3, ATF1, CREB1, CREM, CREB3L2, CREB3L1, CREB3L4, ZDHHC7, ZDHHC21

Caption: A) In this model, EDC bind with equal affinity to estrogen receptor 1 (ESR1, ER) located in the plasma membrane and cytoplasm/nucleus, and can also act through the G protein-coupled estrogen receptor (GPER) pathway. The EDC can also bind and signal through all of these receptors and disrupt estrogen signaling in this manner. B) Conversely, EDC may preferentially bind and activate membrane ESR1 (mESR1) relative to those located in the cytoplasm/nucleus, resulting in the EDC have more potent non-genomic effects in terms of disrupting mESR1 rather than nuclear ESR1 (nESR1) signaling. C) By inhibiting the DHHC-7 and -21 palmitoylacyltransferases, some EDC might reduce palmitoylation and shuttling of ESRs to the plasma membrane, which would result in decreased mESR1 signaling compared to nESR1 signaling. EDCs might also disrupt membrane ESR1 action by reducing expression of caveolin 1 3, which are essential for mESR1 action. D) EDC can potentially increase the transcription and translation of the depalmitoylating enzymes, acyl protein thioesterase(s) (APT1 and APT2), leading to depalmitoylation of membrane ESR1, decreased caveolin binding, and reduced signaling through the mESR1 pathway.
